Caption: Reactivation of the mitogen-activated protein kinase (MAPK) pathway resulting from the relief of negative feedback loops. (a) In melanoma cells containing the BRAF-V600E mutation, MAPK signaling is highly active and leads to enhanced expression of several genes promoting cell proliferation and survival, but also of other genes involved in negative feedback loops, including DUSP and SPRY. (b,c) Pharmacological inhibition of the MAPK pathway with the BRAF inhibitor vemurafenib provokes downregulation of DUSP and SPRY (b), thus relieving the negative feedback loop (c). In these conditions, some level of signaling can be reactivated independently of the BRAF mutation. (d) A similar adaptive response to BRAF inhibition relies on the overexpression of PDGFR, resulting in an upstream activation of the pathway that bypasses mutant BRAF.
Paper: Tolerant/Persister Cancer Cells and the Path to Resistance to Targeted Therapy. Mirna Swayden, et al. Cells. 2020 Dec;9(12):2601. PMC7761971, F2
Pathway figure: Reactivation of the mitogen-activated protein kinase (MAPK) pathway resulting from the relief of negative feedback loops
